EC 3.1.1.40: orsellinate-depside hydrolase

Reaction catalysed:
- o-orsellinate depside + H2O = 2 orsellinate + H(+)
Other names: lecanorate hydrolase
Comments:
- Will only hydrolyze those substrates based on the 2,4-dihydroxy-6-methylbenzoate structure that also have a free hydroxyl ortho to the depside linkage.
Class: Hydrolases (EC 3.-.-.-) > Acting on ester bonds (EC 3.1.-.-) > Carboxylic ester hydrolases (EC 3.1.1.-)
Rhea reactions: o-orsellinate depside + H2O = 2 orsellinate + H(+) (RHEA:19549)
